Regulon: Cg1143 regulon
Species: Corynebacterium urealyticum DSM 7109
Database: RegPrecise 3
Regulator family: GntR/Others
Regulator locus tag: cur_1580
Regulog: Cg1143 - Corynebacteriaceae
Regulator type: Transcription factor
Size: 6 genes in 2 operons
Method: comparative genomics reconstruction; positions are relative to the first gene's start codon

Regulated operons:
Operon COG1914-COG4336
  Site: TCTTCGTTGAACAATCC at -55 (score 4.9)
  COG1914 (cur_1582): Mn2+ and Fe2+ transporters of the NRAMP family
  COG4336 (cur_1581): hypothetical protein possibly connected to lactam utilization and allophanate hydrolase
Operon COG1540-alhAB-alhC-Cg1143
  Site: GTACTGTTCAACAATTT at -35 (score 5.2)
  COG1540 (cur_1577): Uncharacterized proteins, homologs of lactam utilization protein B
  alhAB (cur_1578): Putative allophanate hydrolase 2, subunits 1 and 2 fusion (EC 3.5.1.54)
  alhC (cur_1579): Urea carboxylase (EC 6.3.4.6)
  Cg1143 (cur_1580): Transcriptional regulator, GntR family
